SynGO synapse annotation of Gnai2
Organism: Mus musculus
Type: Gene Ontology causal activity model
Rationale: GNAI2 was detected in Liquid chromatography-mass spectrometry results of LDCVs. Figure1: Subcellular fractionation shows immunoblotting of GNAI2 in LDCVs fraction. Figure 2A: Double immunofluorescence staining shows the distribution of GNAI2(green) with Substance P positive LDCV (red). Figure 2B: Post-embedding immunogold (inset) staining against GNAI2 displays localisation on the surface of LDCV. 18/01/2021 Dnyanada: The paper does not provide any information on the specificity of the antibody used.. Experimental description: Mice were used for EM and immunostaining experiments, while rats were used for subcellular fractionation and MS. No mention of mouse strain used ...Authors were contacted for retrieving this information (15/05/2020 Dnyanada, [e-mail address])
Gene products: Gnai2

Annotated activities:
1. activity of Gnai2 [PMID 21321602]
   occurs in: neuronal dense core vesicle (part of spinal cord) [PMID 21321602]